Biosynthesis of brabantamide A in Pseudomonas sp. SHC52

Organism: Pseudomonas sp. SHC52 (NCBI taxon 984195)
Biosynthetic class: NRPS, Type I (thioesterases BraB); saccharide, hybrid/tailoring (glycosyltransferase braA (evidence: Structure-based inference))
Locus: CBLV010000330.1, positions 196768-209553. Evidence linking the locus to the compound: Knock-out studies
Annotation: completeness complete, quality questionable.

The glycosyltransferase CDF96613.1 attaches D-rhamnose, which is synthesised by BN844_4691, BN844_4692, BN844_4693 in contig CBLV010000092.1

Compounds
- brabantamide A: C28H46N2O9, 554.3203 Da; SMILES CCCCCCCCCCC[C@H](CC(=O)NC(=O)/C=C/1\[C@@H]2CCCN2C(=O)O1)O[C@H]3[C@@H]([C@@H]([C@H]([C@@H](O3)C)O)O)O; bioactivity: antibacterial; database ids chemspider:8274723, pubchem:129821380

Assembly line
Module 1 on BraB (NRPS type1): condensation (Starter) - adenylation selecting serine [Activity assay]
Module 2 on BraB (NRPS type1): condensation (DCL) - adenylation selecting proline [Sequence-based prediction]

Genes, in cluster order
- braA (BN844_0705, CDF96613.1): RhlB, TDP-rhamnosyltransferase 1. role: tailoring (shown by other in vivo study); domains MGT; EC 2.4.1.-
- BraB (BN844_0706, CDF96614.1): NRPS. role: scaffold biosynthesis (shown by knock-out); domain order Condensation_Starter - AMP-binding - PCP - Condensation_DCL - AMP-binding - PCP - Thioesterase; EC 6.2.1.3
- BraC (BN844_0707, CDF96615.1): FAD-dependent Baeyer—Villiger monooxygenase. role: tailoring
- BraD (BN844_0708, CDF96616.1): LuxR-type transcriptional regulator. role: regulation
- BraE (BN844_0709, CDF96617.1): RND efflux system. role: transport

References: PMID 24436210